BHC
KEGG compound C18738
Also called: 1,2,3,4,5,6-Hexachlorocyclohexane

## Properties
* Formula: C6H6Cl6
* Exact mass: 287.8601
* Mol weight: 290.8298

## Classification
* Pesticides > Pesticides > Insecticides > Organochlorine insecticides

## Cross-references
* CAS: 608-73-1
* PubChem: 124489412
* ChEBI: 24536
